core-lps-hp (cpd16095) in ModelSEED biochemistry

Formed in:
- 2 UDP-glucose + UDP-galactose + ADP-D-glycero-D-manno-heptose + ADP-L-glycero-D-manno-heptose + KDO-lipidIV-A-HP + ADP-L-glycero-D-manno-heptose-7-phosphate <=> 3 ADP + 3 UDP + core-lps-hp (rxn10909)
Consumed in:
- UDP-glucose + 2 UDP-N-acetylglucosamine + 2 UDP-galactose + 3 GDP-L-fucose + ADP-D-glycero-D-manno-heptose + core-lps-hp <=> ADP + 5 UDP + 3 GDP + LipopolysacharideHpspecific (rxn10920)